A compound

## Properties
* Formula: C22H28O6
* Exact mass: 388.1886
* Mol weight: 388.45

## Classification
* Phytochemical compounds > Phenylpropanoids > Lignans > Neolignans

This compound is Surinamensin.
KEGG compound C10888

## Cross-references
* CAS: 68143-82-8
* PubChem: 13071
* ChEBI: 9365
* KNApSAcK: C00002630
* J-GLOBAL: J878.591K
